MNXR103384: Pyruvate exchange

Reaction: pyruvate (MNXM23) [side 1] = pyruvate (MNXM23) [side 2]
Mass and charge balanced. Transport between compartments.
Compounds:
- pyruvate (MNXM23; chebi:15361), C3H3O3, charge -1, SMILES CC(=O)C(=O)[O-]

The same reaction in each source database:
- BiGG EX_pyr_e (Pyruvate exchange): Pyruvate [model boundary] = Pyruvate [extracellular]
- BiGG PYRt (Pyruvate exchange diffusion): Pyruvate [extracellular] = Pyruvate [cytosol]
- BiGG PYRt_x (Pyruvate transport out of peroxisome into the cytosol): Pyruvate [cytosol] = Pyruvate [peroxisome]
- BiGG PYRtex (Pyruvate transport via diffusion (extracellular to periplasm)): Pyruvate [periplasm] = Pyruvate [extracellular]
- BiGG PYRtf (Pyruvate transport by free diffusion, flagellar): Pyruvate [f] = Pyruvate [cytosol]
- BiGG PYRth (Pyruvate transport by free diffusion, chloroplast): Pyruvate [chloroplast] = Pyruvate [cytosol]
- BiGG PYRtm (Pyruvate transport by free diffusion, mitochondrial): Pyruvate [mitochondrion] = Pyruvate [cytosol]
- MetaCyc TRANS-RXN0-570 (pyruvate export): pyruvate [inside] => pyruvate [outside]
- SABIO-RK 12168: Pyruvate [inside] <=> Pyruvate [outside]
- ModelSEED rxn09218 (pyruvate transport via diffusion (extracellular to periplasm); EX_pyr_e; JM_Cre_610; PYRtex; Pyruvate exchange, diffusion; TRANS-RXN0-506.cp; pyruvate export; pyruvate transport via diffusion; transport of pyruvate (passive)): Pyruvate [inside] = Pyruvate [outside]
- ModelSEED rxn10929 (TRANS-RXNAVI-26408.ce.brachyexp.PYRUVATE_PYRUVATE; EX_pyr_e; JM_Cre_610; Pyruvate exchange, diffusion; TRANS-RXN0-506.cp; pyruvate export; pyruvate transport via diffusion; transport of pyruvate (passive)): Pyruvate [outside] = Pyruvate [inside]
- ModelSEED rxn29234 (TRANS-RXN0-506.cp; EX_pyr_e; JM_Cre_610; Pyruvate exchange, diffusion; pyruvate export; pyruvate transport via diffusion; transport of pyruvate (passive)): Pyruvate [outside] = Pyruvate [inside]
- ModelSEED rxn31155 (R_TCM1; EX_pyr_e; JM_Cre_610; Pyruvate exchange, diffusion; TRANS-RXN0-506.cp; pyruvate export; pyruvate transport via diffusion; transport of pyruvate (passive)): Pyruvate [inside] = Pyruvate [outside]
- ModelSEED rxn31164 (R_TCP3; EX_pyr_e; JM_Cre_610; Pyruvate exchange, diffusion; TRANS-RXN0-506.cp; pyruvate export; pyruvate transport via diffusion; transport of pyruvate (passive)): Pyruvate [inside] = Pyruvate [outside]
- VMH PYRtex: Pyruvate [extracellular] => Pyruvate [periplasm]
